EC 1.14.19.19: sphingolipid 10-desaturase

Class: Oxidoreductases (EC 1.-.-.-) > Acting on paired donors, with incorporation or reduction of molecular oxygen. The oxygen incorporated need not be derived from O2 (EC 1.14.-.-) > With oxidation of a pair of donors resulting in the reduction of molecular oxygen to two molecules of water (EC 1.14.19.-)
Reaction catalysed:
- a (4E,8E)-4-sphinga-4,8-dienine ceramide + 2 Fe(II)-[cytochrome b5] + O2 + 2 H(+) = an N-acyl-(4E,8E,10E)-sphingatrienine + 2 Fe(III)-[cytochrome b5] + 2 H2O
Rhea reactions: a (4E,8E)-4-sphinga-4,8-dienine ceramide + 2 Fe(II)-[cytochrome b5] + O2 + 2 H(+) = an N-acyl-(4E,8E,10E)-sphingatrienine + 2 Fe(III)-[cytochrome b5] + 2 H2O (RHEA:46548)
Comments:
- The enzyme, characterized from the marine diatom Thalassiosira pseudonana, produces an all-trans product.
- Similar triunsaturated sphingoid bases are found in some marine invertebrates.
- The enzyme determines the position of the double bond by its distance from the alcohol end of the sphingoid base, and contains a cytochrome b5 domain that acts as the direct electron donor to the active site of the desaturase.
Cofactors recorded on its proteins: Fe(2+) (1)
Pathways recorded on its proteins:
- Lipid metabolism; sphingolipid metabolism (1)

Swiss-Prot proteins (1 in 1 organisms):
- Thalassiosira pseudonana (Marine diatom) (Cyclotella nana): desA (Q4G2T3)
